ModelSEED model template for human. Each reaction is followed by the functional roles that bring it into a model.

2 Geranylgeranyl diphosphate => PPi + Prephytoene diphosphate (rxn01489; conditional)
  requires: Phytoene synthase (EC 2.5.1.32)
Prephytoene diphosphate => PPi + 15-cis-Phytoene (rxn02945; conditional)
  requires: Phytoene synthase (EC 2.5.1.32)
NADPH + O2 + H+ + (-)-ABA <=> H2O + NADP + 8'-Hydroxyabscisate (rxn04981; conditional)
8'-Hydroxyabscisate <=> Phaseic acid (rxn07407; gapfilling)
H2O + Spheroidenone <=> Hydroxyspheroidenone (rxn07370; conditional)
  requires: carotenoid 1,2-hydratase (EC 4.2.1.131)
H2O + Chlorobactene <=> Hydroxychlorobactene (rxn07374; conditional)
  requires: carotenoid 1,2-hydratase (EC 4.2.1.131)
R.g.-Keto I <=> Thiothece-474 (rxn07639; gapfilling)
Thiothece-474 <=> 4 H+ + Okenone (rxn07640; gapfilling)
Chloroxanthin <=> 2 H+ + Demethylspheroidene (rxn15686; gapfilling)
NADH + O2 + H+ + Echinenone => H2O + NAD + 3-Hydroxyechinenone (rxn15689; gapfilling)
9,15,9'-tricis-zeta-Carotene <=> 9,9'-Di-cis-zeta-carotene (rxn16498; gapfilling)
9,9'-Di-cis-zeta-carotene + C15602 <=> 7,9,9'-tricis-Neurosporene + p-Hydroquinone (rxn16499; gapfilling)
C15602 + 7,9,9'-tricis-Neurosporene <=> 7,9,7',9'-Tetra-cis-lycopene + p-Hydroquinone (rxn16501; gapfilling)
7,9,7',9'-Tetra-cis-lycopene <=> Lycopene (rxn07343; conditional)
Lycopene <=> gamma-Carotene (rxn03646; conditional)
H2O + gamma-Carotene <=> 1'-Hydroxy-gamma-carotene (rxn07347; conditional)
  requires: carotenoid 1,2-hydratase (EC 4.2.1.131)
Presqualene diphosphate => PPi + Dehydrosqualene (rxn16635; gapfilling)
delta-Carotene <=> alpha-Carotene (rxn04771; conditional)
delta-Carotene <=> Lycopene (rxn04772; conditional)
delta-Carotene <=> epsilon-Carotene (rxn07631; conditional)
Prephytoene diphosphate => PPi + Phytoene (rxn05031; conditional)
  requires: Phytoene synthase (EC 2.5.1.32)
H2O + Lycopene <=> Rhodopin (rxn07350; conditional)
  requires: carotenoid 1,2-hydratase (EC 4.2.1.131)
S-Adenosyl-L-methionine + Rhodopin <=> S-Adenosyl-homocysteine + H+ + 3,4-Dihydroanhydrorhodovibrin (rxn07358; conditional)
H2O + 3,4-Dihydroanhydrorhodovibrin <=> 3',4'-Dihydrorhodovibrin (rxn07359; conditional)
  requires: carotenoid 1,2-hydratase (EC 4.2.1.131)
S-Adenosyl-L-methionine + 3',4'-Dihydrorhodovibrin <=> S-Adenosyl-homocysteine + H+ + 3,4,3',4'-Tetrahydrospirilloxanthin (rxn07360; conditional)
S-Adenosyl-L-methionine + 3,4-Dehydrorhodopin <=> S-Adenosyl-homocysteine + H+ + Anhydrorhodovibrin (rxn07352; conditional)
H2O + Anhydrorhodovibrin <=> Rhodovibrin (rxn07353; conditional)
  requires: carotenoid 1,2-hydratase (EC 4.2.1.131)
Rhodovibrin <=> 2 H+ + Hydroxyspirilloxanthin (rxn15685; gapfilling)
S-Adenosyl-L-methionine + Hydroxyspirilloxanthin <=> S-Adenosyl-homocysteine + H+ + Spirilloxanthin (rxn07355; conditional)
O2 + Spirilloxanthin <=> H2O + 2-Ketospirilloxanthin (rxn07356; conditional)
O2 + 2-Ketospirilloxanthin <=> H2O + 2,2'-Diketospirilloxanthin (rxn07357; conditional)
gamma-Carotene <=> beta-Carotene (rxn11574; conditional)
beta-Carotene => Strigolactone ABC-rings (rxn15892; gapfilling)
Strigolactone ABC-rings => 5-Deoxystrigol (rxn15893; gapfilling)
5-Deoxystrigol => Strigol (rxn15894; gapfilling)
O2 + Lycopene + AH2 <=> H2O + A + 3,4-Dehydrolycopene (rxn15683; gapfilling)
A + Rhodopin <=> AH2 + 3,4-Dehydrorhodopin (rxn15684; gapfilling)
4 O2 + 4 AH2 + 4,4'-Diapolycopene <=> 6 H2O + 4 A + 4,4'-Diapolycopenedial (rxn16514; gapfilling)
O2 + Torulene => 3-Methylbut-2-enal + 4'-Apo-beta,psi-caroten-4'-al (rxn16624; gapfilling)
H2O + NAD + 4'-Apo-beta,psi-caroten-4'-al <=> NADH + 2 H+ + Neurosporaxanthin (rxn16625; gapfilling)
3,4-Dehydrolycopene => Torulene (rxn22285; gapfilling)
beta-Carotene => 9-cis-beta-carotene (rxn37739; gapfilling)
beta-Ionone + 9-cis-10'-apo-beta-carotenal => O2 + 9-cis-beta-carotene (rxn37740; gapfilling)
2 O2 + 9-cis-10'-apo-beta-carotenal <=> carlactone + (2E,4E,6E)-7-hydroxy-4-methylhepta-2,4,6-trienal (rxn37741; gapfilling)

Name of this pathway: Carotenoid biosynthesis